3,4,4a,10b-tetrahydro-4-propyl-2H,5H-(1)benzopyrano(4,3-b)-1,4-oxazin-9-ol
organism not stated, Comparative Toxicogenomics Database, MeSH C062458

Interactions in context:
- 3,4,4a,10b-tetrahydro-4-propyl-2H,5H-(1)benzopyrano(4,3-b)-1,4-oxazin-9-ol binds to and results in increased activity of DRD2 protein (PMID 10683862, 11522464, 15075630)
- 3,4,4a,10b-tetrahydro-4-propyl-2H,5H-(1)benzopyrano(4,3-b)-1,4-oxazin-9-ol binds to and results in increased activity of DRD3 protein (PMID 11522464, 15075630, 18566292)
